Complex: MORF4L1-MRFAP1-RB1 complex
Species: Homo sapiens
Database: CORUM
Synonyms: MRG15-PAM14-RB complex; MAF1 complex; MRG15-associated factors 1
Functions: nucleus; positive regulation of DNA-templated transcription; cellular senescence
Cell line: EJ cells; CMV-MJ-Hel 1 cells
Purification: anti bait coimmunoprecipitation; cosedimentation through density gradient
Reference: PMID 12397079

Subunits (3):
- MRFAP1 (Morf4 family associated protein 1): MORF4 family-associated protein 1
- MORF4L1 (mortality factor 4 like 1): Mortality factor 4-like protein 1
- RB1 (RB transcriptional corepressor 1): Retinoblastoma-associated protein
